A KEGG ortholog group

[Pathways]
  Cytokine-cytokine receptor interaction (map04060)
  Neuroactive ligand-receptor interaction (map04080)
  Hormone signaling (map04081)
  PI3K-Akt signaling pathway (map04151)
  JAK-STAT signaling pathway (map04630)
  map04900 (map04900)
  Growth hormone synthesis, secretion and action (map04935)

[Diseases]
  Familial hypercholesterolemia (H00155)
  Growth hormone deficiency (H00254)
  Laron syndrome (H02037)

[Functional classification]
  KEGG Orthology (KO) > Brite Hierarchies > Protein families: signaling and cellular processes > Cytokine receptors
  Cytokine receptors > Interleukin receptor families > Prolactin receptor family

The ortholog described above: growth hormone receptor
KEGG ortholog K05080
Symbol: GHR

[Genes in model organisms]
  Homo sapiens (human): GHR
  Mus musculus (house mouse): Ghr
  Rattus norvegicus (rat): Ghr
  Danio rerio (zebrafish): ghra

[Cross-references]
  GO: 0004903

[References]
  Grotzinger J. Molecular mechanisms of cytokine receptor activation. Biochim Biophys Acta 1592:215-23 (2002) doi:10.1016/S0167-4889(02)00316-6
  Leung DW et al. Growth hormone receptor and serum binding protein: purification, cloning and expression. Nature 330:537-43 (1987) PMID:2825030
